Curated chemical-gene interactions, Comparative Toxicogenomics Database
Organism: Rattus norvegicus

The compound results in decreased activity of protein:
- Dhodh (PMID 10658902)

Compound: polyporic acid (MeSH C118527)
